Casini2022 - Methanothermobacter marburgensis Marburg (BioModels MODEL2211290003): Amino Acids (Asparagine)
Organism: Methanothermobacter marburgensis str. Marburg
1 reaction and 1 gene.

1. AsnB: Asparagine synthase (glutamine-hydrolysing), EC 6.3.5.4
   L-Aspartate + ATP + L-Glutamine + water → AMP + L-Asparagine + L-Glutamate + 2 Intracellular proton, H+_c + Diphosphate  (cytosol)
   Genes: ISG34_04020
   KEGG R00578